MNXR177997: sterol esterase

Reaction: Fatty-Acids (MNXM728578) + a sterol (MNXM740643) = a sterol ester (MNXM738601) + H2O (WATER)
Not balanced or not checked.
EC numbers: 3.1.1.13 (sterol esterase)

The same reaction in each source database:
- ModelSEED rxn27219 (sterol esterase; STEROL-ESTERASE-RXN.c; acylcholesterol lipase; cholesterase; cholesterol ester hydrolase; cholesterol esterase; cholesteryl ester hydrolase; cholesteryl ester synthase; cholesteryl esterase; sterol ester hydrolase; steryl-ester acylhydrolase; triterpenol esterase): H2O + Steryl-Esters = H+ + Fatty-Acids + Sterols
